Organism: Homo sapiens
Source: CollecTRI2
Regulator class: candidate transcription cofactor
Content: signed links from curated resources and from text mining of abstracts (ExTRI2); counts in brackets are statements of an increase or a decrease

Activated targets (5):
- ATM (ATM serine/threonine kinase): ExTRI2; PMID 27720904
- CYB5D2 (cytochrome b5 domain containing 2): ExTRI2; PMID 17007963
- EFNB2 (ephrin B2): ExTRI2; PMID 32541930
- ENG (endoglin): ExTRI2; PMID 32541930
- SMOX (spermine oxidase): ExTRI2; PMID 18852063, 23840306

Repressed targets (9):
- SOD2 (superoxide dismutase 2): ExTRI2; PMID 26789701
- RANBP9 (RAN binding protein 9): ExTRI2; PMID 22361682
- CDKN1A (cyclin dependent kinase inhibitor 1A): ExTRI2 (0 up, 2 down); PMID 26789701, 24397476
- APP (amyloid beta precursor protein): ExTRI2; PMID 11959395
- RAD51 (RAD51 recombinase): ExTRI2; PMID 26789701
- KDM1A (lysine demethylase 1A): ExTRI2; PMID 32435381
- PPARG (peroxisome proliferator activated receptor gamma): ExTRI2 (0 up, 4 down); PMID 33222180
- TP53 (tumor protein p53): ExTRI2; PMID 26789701
- TGFB1 (transforming growth factor beta 1): ExTRI2 (1 up, 2 down); PMID 28358695, 26789701

Targets with no sign in the literature, given a positive sign by the database's default rules (6):
- ABCA1 (ATP binding cassette subfamily A member 1): ExTRI2; PMID 31434739
- FANCI (FA complementation group I): ExTRI2; PMID 34373449
- SREBF1 (sterol regulatory element binding transcription factor 1): ExTRI2; PMID 31434739
- LDLR (low density lipoprotein receptor): ExTRI2; PMID 31434739
- SCP2 (sterol carrier protein 2): ExTRI2; PMID 31434739
- BRCA1 (BRCA1 DNA repair associated): ExTRI2; PMID 33029090

Regulator: FANCD2 (FA complementation group D2)
